p21-activated kinase 4
KEGG ortholog K05734
Symbol: PAK4
EC: 2.7.11.1

Pathways:
* ErbB signaling pathway (map04012)
* Ras signaling pathway (map04014)
* Axon guidance (map04360)
* Focal adhesion (map04510)
* IgSF CAM signaling (map04517)
* T cell receptor signaling pathway (map04660)
* Regulation of actin cytoskeleton (map04810)
* Human immunodeficiency virus 1 infection (map05170)
* MicroRNAs in cancer (map05206)
* Renal cell carcinoma (map05211)

Functional classification:
* KEGG Orthology (KO) > Brite Hierarchies > Protein families: metabolism > Protein kinases
* Enzymes > 2. Transferases > 2.7  Transferring phosphorus-containing groups > 2.7.11  Protein-serine/threonine kinases > 2.7.11.1  non-specific serine/threonine protein kinase
* Protein kinases > Serine/threonine kinases: STE group > STE20 family

Genes in model organisms:
* Homo sapiens (human): PAK4
* Mus musculus (house mouse): Pak4
* Caenorhabditis elegans (nematode): pak-2
* Rattus norvegicus (rat): Pak4
* Danio rerio (zebrafish): pak4

References:
* Hofmann C et al. The genetics of Pak. J Cell Sci 117:4343-54 (2004) PMID:15331659
* Abo A et al. PAK4, a novel effector for Cdc42Hs, is implicated in the reorganization of the actin cytoskeleton and in the formation of filopodia. EMBO J 17:6527-40 (1998) PMID:9822598
